# CNR2, cannabinoid receptor 2 (macrophage) (Homo sapiens)

Lipid-related gene in the LIPID MAPS Proteome Database (LMP003340). Gene ID 1269. UniProt P34972.

Synonyms: CB-2; CB2; CX5
Alternate names: cannabinoid receptor 2; testis-dominant CNR2 isoform CB2
Map Location: 1p36.11
Summary: The cannabinoid delta-9-tetrahydrocannabinol is the principal psychoactive ingredient of marijuana. The proteins encoded by this gene and the cannabinoid receptor 1 (brain) (CNR1) gene have the characteristics of a guanine nucleotide-binding protein (G-protein)-coupled receptor for cannabinoids. They inhibit adenylate cyclase activity in a dose-dependent, stereoselective, and pertussis toxin-sensitive manner. These proteins have been found to be involved in the cannabinoid-induced CNS effects (including alterations in mood and cognition) experienced by users of marijuana. The cannabinoid receptors are members of family 1 of the G-protein-coupled receptors. [provided by RefSeq, Jul 2008]
Function: Heterotrimeric G protein-coupled receptor for endocannabinoid 2-arachidonoylglycerol mediating inhibition of adenylate cyclase. May function in inflammatory response, nociceptive transmission and bone homeostasis. {ECO
Ptm: Constitutively phosphorylated on Ser-352; phosphorylation increases cell internalization and desensitizes the receptor.
Similarity: Belongs to the G-protein coupled receptor 1 family.
Subcellular Location: Cell membrane; Multi-pass membrane protein. Cell projection, dendrite {ECO
Tissue Specificity: Preferentially expressed in cells of the immune system with higher expression in B-cells and NK cells (at protein level). Expressed in skin in suprabasal layers and hair follicles (at protein level). Highly expressed in tonsil and to a lower extent in spleen, peripheral blood mononuclear cells, and thymus. PubMed:14657172 could not detect expression in normal brain. Expressed in brain by perivascular microglial cells and dorsal root ganglion sensory neurons (at protein level). Two isoforms are produced by alternative promoter usage and differ only in the 5' UTR
Reactome pathways: G alpha (i) signalling events; GPCR ligand binding
GO function: cannabinoid receptor activity (TAS)
GO process: G-protein coupled receptor signaling pathway, coupled to cyclic nucleotide second messenger (TAS); immune response (TAS); inflammatory response (IEA); negative regulation of action potential (IEA); negative regulation of inflammatory response (IEA); negative regulation of mast cell activation (IEA); negative regulation of nitric-oxide synthase activity (IEA); negative regulation of synaptic transmission, GABAergic (IEA); response to amphetamine (IEA); response to lipopolysaccharide (IEA); sensory perception of pain (IEA)
GO component: dendrite (IEA); extrinsic component of cytoplasmic side of plasma membrane (IEA); integral component of plasma membrane (TAS); neuronal cell body (IEA); plasma membrane (TAS)
Domains: Cannabinoid receptor family; Cannabinoid receptor type 2; G protein-coupled receptor, rhodopsin-like; GPCR, rhodopsin-like, 7TM